Possible Homo sapiens genes, matched automatically to the figure's text: VV, IL15RA, IL15, CD4

Paper: PMC10300409
Pathway figure: Oncolytic therapy with recombinant vaccinia viruses targeting the interleukin-15 pathway elicits a synergistic response
